Complex: SNARE complex STX17-SNAP29-VAMP7
Organism: Homo sapiens
Complex Portal accession: CPX-25783
Assembly: Heterotrimer

SNARE complex required for the fusion of the double-membraned autophagosome with the single-membraned lysosome during starvation-induced bulk autophagy. Mediates membrane fusion through the spontaneous assembly of four complementary SNARE (soluble N-ethylmaleimide-sensitive factor attachment protein receptors) motifs. SNAREs bind to each other in-trans, that is, with SNAREs anchored in each apposed tethered membrane. The assembly process leads to a tight connection between the fusing membranes and initiates membrane fusion..

Properties: When interacting sets of SNAREs are combined, the SNARE motifs spontaneously associate to form elongated coiled coils of four intertwined, parallel alpha-helices (a SNAREpin), with each helix being provided by a different SNARE motif. The centre of the bundle contains 16 stacked layers of interacting side chains. These layers are largely hydrophobic, except for a central 0 layer that contains three highly conserved glutamine (Q) residues and one highly conserved arginine (R) residue. SNARE motifs are classified into Qa-, Qb-, Qc- and R-SNAREs and the hetero-oligomeric SNARE complexes that drive membrane fusion require that each parallel four-helix bundles is invariant and contains one each of the Qa-, Qb-, Qc- and R-SNAREs. SNAP29 contains both a Qb- and Qc-SNARE motif.

Gene Ontology: lysosomal membrane (GO:0005765); SNARE complex (GO:0031201); autophagosome membrane (GO:0000421); vesicle fusion (GO:0006906); macroautophagy (GO:0016236); cellular response to starvation (GO:0009267)

Components:
SNAP29 (Synaptosomal-associated protein 29, UniProt O95721), 1 copy
VAMP7 (Vesicle-associated membrane protein 7, UniProt P51809), 1 copy
STX17 (Syntaxin-17, UniProt P56962), 1 copy

Evidence: biological system reconstruction evidence based on paralogy evidence used in manual assertion (ECO:0005546)
References: PMID 25686604, PMID 29790818, PMID 37848589, PMID 23217709, PMID 30655294, PMID 38534345